# LDHAL6B
Organism: Homo sapiens

Complexes listed under this subunit:
1. L-lactate dehydrogenase complex, LDHAL6B variant: LDHAL6B [ComplexPortal; PMID 33505966, 18351441, 14755292, 31146503]